Regulator: BHLHE40 (basic helix-loop-helix family member e40)
Species: Homo sapiens
Database: CollecTRI2
Regulator class: DNA-binding transcription factor
Content: signed links from curated resources and from text mining of abstracts (ExTRI2); counts in brackets are statements of an increase or a decrease

Activated targets (40):
- ADAM19 (ADAM metallopeptidase domain 19): ExTRI2 (2 up, 0 down); PMID 36890812
- AKT1 (AKT serine/threonine kinase 1): ExTRI2; PMID 32577154
- BIRC5 (baculoviral IAP repeat containing 5): GEREDB, NTNU Curated (2 up, 0 down); PMID 16462771
- CD163 (CD163 molecule): ExTRI2; PMID 37026212
- CD4 (CD4 molecule): ExTRI2; PMID 29882288
- CDC6 (cell division cycle 6): ExTRI2; PMID 34793711
- COL10A1 (collagen type X alpha 1 chain): GEREDB; PMID 12384505
- COL2A1 (collagen type II alpha 1 chain): GEREDB; PMID 12384505
- CSF2 (colony stimulating factor 2): ExTRI2 (3 up, 0 down); PMID 37121980, 24699451, 31880771, 31900338, 30710091
- CTSK (cathepsin K): ExTRI2; PMID 29882288
- CXCL12 (C-X-C motif chemokine ligand 12): ExTRI2; PMID 31914631
- FOS (Fos proto-oncogene, AP-1 transcription factor subunit): ExTRI2 (2 up, 0 down); PMID 35619122
- GJA1 (gap junction protein alpha 1): ExTRI2; PMID 36304536
- HBEGF (heparin binding EGF like growth factor): ExTRI2 (2 up, 0 down); PMID 30285805
- HIF1A (hypoxia inducible factor 1 subunit alpha): ExTRI2 (3 up, 0 down); PMID 34551158
- HMOX1 (heme oxygenase 1): ExTRI2; PMID 12594185
- IFNG (interferon gamma): ExTRI2, CytReg, GEREDB (11 up, 0 down); PMID 27226296, 19589260, 37843306, 34305917, 37830760, 35181783
- IGFLR1 (IGF like family receptor 1): ExTRI2; PMID 30479382
- IHH (Indian hedgehog signaling molecule): GEREDB; PMID 12384505
- IL1B (interleukin 1 beta): ExTRI2 (2 up, 0 down); PMID 29882288
- IL2 (interleukin 2): ExTRI2, GEREDB (2 up, 0 down); PMID 19589260
- IL2RA (interleukin 2 receptor subunit alpha): GEREDB; PMID 21057086
- IL5 (interleukin 5): ExTRI2; PMID 31900338
- INHBA (inhibin subunit beta A): ExTRI2; PMID 35689549
- INS (insulin): ExTRI2; PMID 37341148
- ITGA2 (integrin subunit alpha 2): ExTRI2; PMID 34305917
- KCND3 (potassium voltage-gated channel subfamily D member 3): ExTRI2; PMID 36304536
- KLF7 (KLF transcription factor 7): ExTRI2 (2 up, 0 down); PMID 36890812
- LAG3 (lymphocyte activating 3): ExTRI2; PMID 34305917
- MRC1 (mannose receptor C-type 1): ExTRI2; PMID 37026212
- MTOR (mechanistic target of rapamycin kinase): ExTRI2; PMID 32577154
- NFATC1 (nuclear factor of activated T cells 1): ExTRI2 (2 up, 0 down); PMID 35619122
- SNAI1 (snail family transcriptional repressor 1): ExTRI2; PMID 29704436
- SNAI2 (snail family transcriptional repressor 2): ExTRI2; PMID 29704436
- SNX16 (sorting nexin 16): ExTRI2; PMID 32579212
- SREBF1 (sterol regulatory element binding transcription factor 1): ExTRI2, NTNU Curated (3 up, 0 down); PMID 18838394, 29952285, 38064101
- TLR4 (toll like receptor 4): ExTRI2; PMID 29882288
- TNF (tumor necrosis factor): ExTRI2 (2 up, 0 down); PMID 29882288
- TNFSF11 (TNF superfamily member 11): ExTRI2; PMID 29882288
- TRH (thyrotropin releasing hormone): ExTRI2; PMID 33419791

Repressed targets (49):
- ABCB1 (ATP binding cassette subfamily B member 1): ExTRI2 (0 up, 2 down); PMID 36931039
- ABCG2 (ATP binding cassette subfamily G member 2 (JR blood group)): ExTRI2; PMID 36931039
- ATG10 (autophagy related 10): ExTRI2; PMID 36194366
- BDNF (brain derived neurotrophic factor): ExTRI2; PMID 18234890
- BHLHE40 (basic helix-loop-helix family member e40): SIGNOR (0 up, 3 down); PMID 14672706
- BHLHE41 (basic helix-loop-helix family member e41): SIGNOR, GEREDB, NTNU Curated (0 up, 5 down); PMID 14672706, 12624110, 16462771, 16267380, 15147242
- CCND1 (cyclin D1): ExTRI2, NTNU Curated (0 up, 8 down); PMID 21506129, 22905217, 23423709
- CDH1 (cadherin 1): ExTRI2; PMID 29704436
- CLDN1 (claudin 1): ExTRI2 (0 up, 6 down); PMID 29704436
- CLDN4 (claudin 4): ExTRI2; PMID 29704436
- CLOCK (clock circadian regulator): ExTRI2; PMID 30012868
- CYP3A4 (cytochrome P450 family 3 subfamily A member 4): NTNU Curated (0 up, 3 down); PMID 22728071
- CYP7A1 (cytochrome P450 family 7 subfamily A member 1): NTNU Curated; PMID 15066123
- FASN (fatty acid synthase): ExTRI2; PMID 18602890
- ID1 (inhibitor of DNA binding 1): NTNU Curated; PMID 18556654
- IL10 (interleukin 10): ExTRI2 (1 up, 9 down); PMID 29773644, 34305917, 37843306, 29882288, 24699451, 37026212
- IL4 (interleukin 4): ExTRI2; PMID 29882288
- LINC00458 (long independently transcribed non-coding RNA 458): ExTRI2; PMID 32483833
- MAF (MAF bZIP transcription factor): ExTRI2; PMID 31061528
- MAFA (MAF bZIP transcription factor A): ExTRI2 (0 up, 2 down); PMID 37341148
- MAFB (MAF bZIP transcription factor B): ExTRI2; PMID 31061528
- MITF (melanocyte inducing transcription factor): ExTRI2 (0 up, 2 down); PMID 21996743, 21949374
- MLH1 (mutL homolog 1): NTNU Curated; PMID 18345027
- MMP2 (matrix metallopeptidase 2): ExTRI2; PMID 32579212
- MMP9 (matrix metallopeptidase 9): ExTRI2; PMID 32579212
- MYOD1 (myogenic differentiation 1): ExTRI2, NTNU Curated (0 up, 3 down); PMID 19522704
- MYOG (myogenin): ExTRI2 (0 up, 3 down); PMID 26468276
- NLRP3 (NLR family pyrin domain containing 3): ExTRI2; PMID 38172306
- NR1H4 (nuclear receptor subfamily 1 group H member 4): GEREDB; PMID 19786558
- PCK1 (phosphoenolpyruvate carboxykinase 1): ExTRI2 (0 up, 5 down); PMID 15733865
- PCK2 (phosphoenolpyruvate carboxykinase 2, mitochondrial): GEREDB; PMID 15733865
- PER1 (period circadian regulator 1): GOA, GEREDB (1 up, 1 down); PMID 15193144
- PER2 (period circadian regulator 2): SIGNOR (0 up, 3 down); PMID 14672706
- PHLDA1 (pleckstrin homology like domain family A member 1): ExTRI2 (0 up, 2 down); PMID 36881362
- PKLR (pyruvate kinase L/R): ExTRI2; PMID 18602890
- PMAIP1 (phorbol-12-myristate-13-acetate-induced protein 1): ExTRI2; PMID 30401820
- PPARG (peroxisome proliferator activated receptor gamma): NTNU Curated (0 up, 2 down); PMID 22610404, 11879638, 15975549
- PPARGC1A (PPARG coactivator 1 alpha): ExTRI2, NTNU Curated (0 up, 7 down); PMID 19522704, 30391825, 25963661, 27626674
- RUNX2 (RUNX family transcription factor 2): ExTRI2, GEREDB (1 up, 1 down); PMID 12384505, 36194917
- SIRT1 (sirtuin 1): ExTRI2; PMID 33987177
- SP7 (Sp7 transcription factor): ExTRI2; PMID 36194917
- STAT1 (signal transducer and activator of transcription 1): ExTRI2, NTNU Curated (0 up, 2 down); PMID 16878149, 32577154
- TFEB (transcription factor EB): ExTRI2; PMID 33176151
- TIGIT (T cell immunoreceptor with Ig and ITIM domains): ExTRI2; PMID 35181783
- TLR3 (toll like receptor 3): ExTRI2; PMID 37435230
- TP53 (tumor protein p53): ExTRI2; PMID 30401820
- VDR (vitamin D receptor): GEREDB; PMID 19786558
- VEGFA (vascular endothelial growth factor A): NTNU Curated; PMID 18233956
- ZC3H12D (zinc finger CCCH-type containing 12D): ExTRI2; PMID 32205878

Targets with no sign in the literature, given a positive sign by the database's default rules (10):
- MIR374A (microRNA 374a): ExTRI2; PMID 34987131
- IDE (insulin degrading enzyme): ExTRI2; PMID 29715265
- MIR181C (microRNA 181c): ExTRI2; PMID 34987131
- IGF2 (insulin like growth factor 2): ExTRI2; PMID 26100875
- THUMPD1 (THUMP domain 1 NAT10 acetyltransferase adaptor): ExTRI2; PMID 35688610
- PRKCE (protein kinase C epsilon): ExTRI2; PMID 18945988
- GDF15 (growth differentiation factor 15): ExTRI2; PMID 22723347
- FAS (Fas cell surface death receptor): NTNU Curated; PMID 15223310
- CDH15 (cadherin 15): GEREDB; PMID 20334626
- TWIST1 (twist family bHLH transcription factor 1): ExTRI2; PMID 26391953
